HIRA complex 1
Type: complex
Organism: Homo sapiens
Identifier: SIGNOR-C461
Members: HIRA, UBN1, CABIN1

Targets:
HIRA complex 1 (complex) stabilizes H3-3A by binding. PMID 30285846